# Prkcd (protein kinase C, delta)

Organism: Mus musculus
Source: PhosphoSitePlus kinase-substrate dataset
Notation: residue and position, then seven residues on each side, with modifiable residues in lower case

Substrates (28):
- Aicda (activation-induced cytidine deaminase): S3 _____MDsLLMKQKK (in vitro, human kinase)
- Ankrd54 (ankyrin repeat domain 54): S14 GADDESRsGRsssDG (in vivo, human kinase); S19 SRsGRsssDGECAVA (in vivo, human kinase); S17 DESRsGRsssDGECA (in vivo, human kinase); S18 ESRsGRsssDGECAV (in vivo, human kinase)
- G6pd2 (glucose-6-phosphate dehydrogenase 2): T10 EQVTLSRtQVCGILR (in vivo and in vitro)
- Glrb (glycine receptor, beta subunit): S425 NDFSIVGsLPRDFEL in Neur_chan_memb (in vitro, human kinase)
- Gng12 (guanine nucleotide binding protein (G protein), gamma 12): S2 ______MssktAstN (in vitro, rat kinase)
- H2bc15 (H2B clustered histone 15): S14 APAPkkGskkAVTkA in Histone (in vivo)
- Hnrnpk (heterogeneous nuclear ribonucleoprotein K): S302 GrGGrGGsrARNLPL (in vivo)
- Hspb1 (heat shock protein family B (small) member 1): S15 FsLLrsPsWEPFRDW (in vivo and in vitro); S86 RALNRQLssGVsEIR (in vivo and in vitro)
- Irs1 (insulin receptor substrate 1): S318 MVGGKPGsFRVRASs (in vivo)
- Mapk8 (mitogen-activated protein kinase 8): S129 ELDHERMsYLLYQML in Pkinase (in vitro)
- Mybpc3 (myosin binding protein C, cardiac): S302 sLLKKRDsFRRDskL (in vitro, human kinase)
- Ncf4 (neutrophil cytosolic factor 4): T154 LRRLRPRtRKIKGVs (in vivo)
- Nfe2l2 (nuclear factor, erythroid derived 2, like 2): S40 SREVFDFsQRQKDYE (in vivo, human kinase); S40 SREVFDFsQRQKDYE (in vivo)
- Nlrc4 (NLR family, CARD domain containing 4): S533 RPLWRQEsIQSLRNT in NLRC4_HD (in vivo and in vitro)
- Pip5k1b (phosphatidylinositol-4-phosphate 5-kinase, type 1 beta): S413 PSKKRCNsIAALKAT (in vitro, human kinase)
- Prkcd (protein kinase C, delta): S643 LNEKPQLsFsDKNLI in Pkinase_C (in vitro)
- Prkcg (protein kinase C, gamma): T514 FPGSttRtFCGtPDy in Pkinase (in vivo and in vitro)
- Pxn (paxillin): T572 LKQLNKGtFKEQNDK in LIM (in vivo and in vitro)
- Runx2 (runt related transcription factor 2): S326 KLDDSKPsLFSDRLS (in vitro, human kinase)
- Stat3 (signal transducer and activator of transcription 3): S727 NtIDLPMsPRTLDSL (in vivo)
- Tnni3 (troponin I, cardiac 3): T144 RGKFKRPtLRRVRIs in Troponin (in vivo, human kinase)
- Trim28 (tripartite motif-containing 28): S473 SGMkRsRsGEGEVSG (in vivo, human kinase)
- Trp53 (transformation related protein 53): S18 IsLELPLsQEtFsGL in P53_TAD (in vivo)
- Trpc6 (transient receptor potential cation channel, subfamily C, member 6): S448 KFVAHAAsFTIFLGL in Ion_trans; TM (in vivo, human kinase)
- Vrk1 (vaccinia related kinase 1): S355 SVKTRPAsKKRKKEA (in vivo and in vitro, human kinase)
- Ywhab (tyrosine 3-monooxygenase/tryptophan 5-monooxygenase activation protein, beta polypeptide): S60 VVGARRSsWRVIssI in 14-3-3 (in vitro, rat kinase)
- Ywhah (tyrosine 3-monooxygenase/tryptophan 5-monooxygenase activation protein, eta polypeptide): S59 VVGARRSsWRVIssI in 14-3-3 (in vitro, rat kinase)
- Ywhaz (tyrosine 3-monooxygenase/tryptophan 5-monooxygenase activation protein, zeta polypeptide): S58 VVGARRSsWRVVSsI in 14-3-3 (in vivo and in vitro); S58 VVGARRSsWRVVSsI in 14-3-3 (in vitro, rat kinase)
